Regulon: NrdR regulon
Species: Novosphingobium aromaticivorans DSM 12444
Database: RegPrecise 3
Biological process: Deoxyribonucleotide biosynthesis
Effector: Deoxyribonucleotides
Regulator family: NrdR
Regulator locus tag: Saro_2242
Regulog: NrdR - Sphingomonadales
Regulator type: Transcription factor
Regulation mode: repressor
Size: 1 genes in 1 operons
Method: comparative genomics reconstruction; positions are relative to the first gene's start codon

Regulated operons:
Operon nrdA
  Sites: GCACTATGGGTTGTGG at -263 (score 4.8); CCTCTAAACCTAGTTT at -231 (score 3.7)
  nrdA (Saro_0274): Ribonucleotide reductase of class Ia (aerobic), alpha subunit (EC 1.17.4.1)
